MIR610 (Homo sapiens): relations recorded in Comparative Toxicogenomics Database

MIR610 is affected by Silver [PMID 24974767]; progesterone [PMID 22950660].